Meloxicam
Rattus norvegicus, Comparative Toxicogenomics Database, MeSH D000077239

Meloxicam results in decreased activity of protein:
- Ptgs1 (PMID 25034942)
- Ptgs2 (PMID 10791687)

Meloxicam results in decreased expression of protein:
- Cat (PMID 25034942)

Interactions in context:
- Meloxicam inhibits the reaction [KNG1 protein binds to and results in increased activity of BDKRB1 protein] (PMID 11159707)
- Meloxicam inhibits the reaction [Diquat results in increased expression of CASP3 protein modified form] (PMID 29484840)
- Meloxicam inhibits the reaction [Diquat results in increased expression of CASP9 protein modified form] (PMID 29484840)
- Meloxicam inhibits the reaction [Diquat results in increased expression of PTGS2 protein] (PMID 29484840)
- Meloxicam inhibits the reaction [PTGS2 protein results in increased chemical synthesis of Dinoprostone] (PMID 10791687)

Effects on cell and tissue processes:
- Meloxicam inhibits the reaction [Diquat results in increased apoptotic chromosome condensation], in PC12 Cells (PMID 29484840)
- Meloxicam inhibits the reaction [Lipopolysaccharides results in increased cell death], in Substantia Nigra, Neurons (PMID 18760329)
- Meloxicam affects glutathione metabolic process, in Testis (PMID 25034942)
- [Meloxicam affects glutathione metabolic process] which results in decreased abundance of Glutathione, in Testis (PMID 25034942)
- Meloxicam inhibits the reaction [Diquat results in increased negative regulation of cell population proliferation], in PC12 Cells (PMID 29484840)
- Meloxicam inhibits the reaction [Diquat results in increased negative regulation of mitochondrial electron transport, NADH to ubiquinone], in PC12 Cells (PMID 29484840)
- Meloxicam inhibits the reaction [Diquat results in increased nuclear fragmentation involved in apoptotic nuclear change], in PC12 Cells (PMID 29484840)
- Meloxicam affects prostaglandin metabolic process, in Testis (PMID 25034942)
- [Meloxicam affects prostaglandin metabolic process] which results in decreased abundance of Alprostadil, in Testis (PMID 25034942)
- [Meloxicam affects prostaglandin metabolic process] which results in decreased abundance of Dinoprost, in Testis (PMID 25034942)
- [Meloxicam affects prostaglandin metabolic process] which results in decreased abundance of Dinoprostone, in Testis (PMID 25034942)
- Meloxicam inhibits the reaction [Lipopolysaccharides results in increased response to oxidative stress], in Substantia Nigra, Neurons (PMID 18760329)
- Meloxicam results in decreased sperm motility, in Epididymis (PMID 25034942)
